MNXR203380: reaction in the MetaNetX namespace

Reaction: 2 Fe(II)-[cytochrome c] + sulfoacetaldehyde + NH4(+) = 2 Fe(III)-[cytochrome c] + taurine + H2O
Not balanced or not checked.

The same reaction in each source database:
- Rhea 81555: taurine + 2 Fe(III)-[cytochrome c] + H2O = sulfoacetaldehyde + 2 Fe(II)-[cytochrome c] + NH4(+) + 2 H(+)
